benzoylanthranilate biosynthesis (MetaCyc pathway; reactions matched in BKMS-react)

- anthranilate N-benzoyltransferase (EC 2.3.1.144): benzoyl-CoA + anthranilate = CoA + N-benzoylanthranilate
   note: natural substrates
   ids: KEGG R02453; MetaCyc ANTHRANILATE-N-BENZOYLTRANSFERASE-RXN; BRENDA BR44005
Gene names in square brackets are Swiss-Prot proteins with that EC number.